A KEGG ortholog group

Functional classification
KEGG Orthology (KO) > Brite Hierarchies > Protein families: genetic information processing > Membrane trafficking
Membrane trafficking > Autophagy > Pexophagy > Cargo receptors

The ortholog described above: autophagy-related protein 36
KEGG ortholog K22258
Symbol: ATG36

Genes in model organisms
Saccharomyces cerevisiae (budding yeast): ATG36

References
Motley AM et al. Pex3-anchored Atg36 tags peroxisomes for degradation in Saccharomyces cerevisiae. EMBO J 31:2852-68 (2012) doi:10.1038/emboj.2012.151
